PAGR1 (chromosome 16 open reading frame 53)
Signalling relations curated in SPIKE. Organism: Homo sapiens.

- Interacts with: TP53 [PMID 19039327]; ESR1 [PMID 19039327]; NCOA1 (Y2H) [PMID 19039327]